Complex: ATP1B3-CNTNAP1 complex
Species: Homo sapiens
Database: CORUM
Description: CASPR1 binds with ATP1B3 to facilitate the assembly of Na+/K+-ATPase. CASPR1-mediated regulation of Na+/K+-ATPase activity is important for glutamate transport across the blood-brain barrier.
Synonyms: CASPR1-ATP1B3 complex
Functions: regulation of glutamate secretion
Cell line: brain microvascular endothelial cells
Purification: two hybrid; coimmunoprecipitation; gst pull down; fluorescence microscopy
Reference: PMID 30792309

Subunits (2):
- ATP1A3 (ATPase Na+/K+ transporting subunit alpha 3): Sodium/potassium-transporting ATPase subunit alpha-3
- CNTNAP1 (contactin associated protein 1): Contactin-associated protein 1
